Pathway figure: Scheme of the andrographolide regulatory pathway
Paper: Therapeutic Potential of Andrographolide Isolated from the Leaves of Andrographis paniculata Nees for Treating Lung Adenocarcinomas. Yu-Tang Tung, et al. Evid Based Complement Alternat Med. 2013;2013:305898. PMC3755409, F6
Automatic matches of the figure's words to Homo sapiens gene names (unchecked): AN, KDR, NRP1, CCND1

Caption: Scheme of the andrographolide regulatory pathway. The effects of andrographolide inhibition of lung tumors are hypothesized through a cell-cycle signaling pathway. The diagram shows that andrographolide may inhibit VEGF-A, KDR, Nrp1, ERK2, Cyclin A, and Cyclin B expression.
